Arabidopsis thaliana Cell Cycle (SBML model, repository sybila/bn-ck-analysis)

Publication: PMID 26340681

Cell cycle control is fundamental in eukaryotic development. Several modeling efforts have been used to integrate the complex network of interacting molecular components involved in cell cycle dynamics. In this paper, we aimed at recovering the regulatory logic upstream of previously known components of cell cycle control, with the aim of understanding the mechanisms underlying the emergence of the cyclic behavior of such components. We focus on Arabidopsis thaliana, but given that many components of cell cycle regulation are conserved among eukaryotes, when experimental data for this system was not available, we considered experimental results from yeast and animal systems. We are proposing a Boolean gene regulatory network (GRN) that converges into only one robust limit cycle attractor that closely resembles the cyclic behavior of the key cell-cycle molecular components and other regulators considered here. We validate the model by comparing our in silico configurations with data from loss- and gain-of-function mutants, where the endocyclic behavior also was recovered. Additionally, we approximate a continuous model and recovered the temporal periodic expression profiles of the cell-cycle molecular components involved, thus suggesting that the single limit cycle attractor recovered with the Boolean model is not an artifact of its discrete and synchronous nature, but rather an emergent consequence of the inherent characteristics of the regulatory logic proposed here. This dynamical model, hence provides a novel theoretical framework to address cell cycle regulation in plants, and it can also be used to propose novel predictions regarding cell cycle regulation in other eukaryotes.

Compartments: cytosol

Species
- MYB3R1/4: symbol S_1; initial 0; levels 0-1. Protein name: Myb-related protein 3R-1/MYB transcription factor Gene name: MYB3R-1/MYB3R4 UniProt ID: Q9S7G7/Q94FL9 Gene ID: 829409/831023
- KRP1: symbol S_2; initial 0; levels 0-1. Protein name: Cyclin-dependent kinase inhibitor 1 Gene name: KRP1 UniProt ID: Q67Y93
- CYCB1;1: symbol S_3; initial 0; levels 0-1. Protein name: Cyclin-B1-1 Gene name: CYCB1-1 UniProt ID: P30183 Gene ID: 829904
- MYB77: symbol S_4; initial 0; levels 0-1. Protein name: MYB77 Gene name: AtMYB77 UniProt ID: O49745 Gene ID: 824168
- CYCA2;3: symbol S_5; initial 0; levels 0-1. Protein name: Cyclin-A2-3 Gene name: CYCA2-3 UniProt ID: Q38819 Gene ID: 838127
- E2Fc: symbol S_6; initial 0; levels 0-1. Protein name: Transcription factor E2FC Gene name: E2FC UniProt ID: Q9FV70 Gene ID: 841202
- E2Fe: symbol S_7; initial 0; levels 0-1. Protein name: E2F transcription factor-like E2FE Gene name: E2FE UniProt ID: Q8LSZ4 Gene ID: 823971
- E2Fb: symbol S_8; initial 0; levels 0-1. Protein name: Transcription factor E2FB Gene name: E2FB UniProt ID: Q9FV71 Gene ID: 832283
- CYCD3;1: symbol S_9; initial 0; levels 0-1. Protein name: Cyclin-D3-1 Gene name: CYCD3-1 UniProt ID: P42753 Gene ID: 829564
- CDKB1;1: symbol S_10; initial 0; levels 0-1. Protein name: Retinoblastoma-related protein 1 Gene name: RBR1 Uniprot ID: Q9LKZ3 Gene ID: 820408
- APC/C: symbol S_11; initial 0; levels 0-1. Anaphase-promoting complex/Cyclosome
- RBR: symbol S_12; initial 0; levels 0-1. Retinoblastoma-related protein 1 Gene name: RBR1 UniProt ID: Q9LKZ3 Gene ID: 820408
- E2Fa: symbol S_13; initial 0; levels 0-1. Protein name: Transcription factor E2FA Gene ID: 818174 Gene name: E2FA UniProt ID: Q9FNY0
- SCF: symbol S_14; initial 0; levels 0-1. Skp1/Cullin/F-box

Logical rules
- MYB3R1/4: level 1 if S_1 = 1 and S_3 = 1 and not (S_2 = 1) or S_4 = 1; otherwise 0
   inputs: MYB3R1/4 (activates), CYCB1;1 (activates), KRP1 (inhibits), MYB77 (activates)
   MYB3R1/4 in conjunction with CYCB1;1 actuvates MYB3R1/4. MYB77 activates MYB3R1/4. KRP1 inhibits MYB3R1/4.
- KRP1: level 1 if S_4 = 1 and not (S_10 = 1 and S_5 = 1 and S_14 = 1) or S_1 = 1 and not (S_10 = 1 and S_5 = 1 and S_14 = 1); otherwise 0
   inputs: MYB3R1/4 (activates), CDKB1;1 (inhibits), CYCA2;3 (activates), MYB77 (activates), SCF (activates)
   CDKB1;1 in conjunction with CYCA2;3 and SCF inhibits KRP1. MYB77 activates KRP1. MYB3R1/4 activates KRP1.
- CYCB1;1: level 1 if S_1 = 1 and not (S_11 = 1) or S_4 = 1 and not (S_11 = 1) or S_8 = 1 and (S_9 = 1 and not (S_2 = 1) or not (S_12 = 1)) and not (S_6 = 1 or S_11 = 1); otherwise 0
   inputs: MYB3R1/4 (activates), E2Fb (activates), CYCD3;1 (activates), APC/C (inhibits), E2Fc (inhibits), KRP1 (inhibits), RBR (inhibits), MYB77 (activates)
   MYB3R1/4 activates CYCB1;1. KRP1 in conjunction with CYCD3;1 inhibits CYCB1;1. APC/C inhibits CYCB1;1. MYB77 activates CYCB1;1. RBR inhibits CYCB1;1. E2Fb activates CYCB1;1. E2Fc inhibits CYCB1;1.
- MYB77: level 1 if S_8 = 1 and (S_9 = 1 and not (S_2 = 1) or not (S_12 = 1)); otherwise 0
   inputs: E2Fb (activates), CYCD3;1 (activates), KRP1 (inhibits), RBR (inhibits)
   E2Fb activates MYB77 when CYCD3;1 is active and KRP1 is inactive or when RBR is inactive.
- CYCA2;3: level 1 if S_4 = 1 and not (S_11 = 1) or S_1 = 1 and not (S_11 = 1); otherwise 0
   inputs: MYB3R1/4 (activates), APC/C (inhibits), MYB77 (activates)
   MYB77 activates CYCA2;3. MYB3R1/4 activates CYCA2;3. APC/C inhibits CYCA2;3.
- E2Fc: level 1 if S_1 = 1 and not (S_14 = 1 and S_9 = 1 and not (S_2 = 1)) or S_13 = 1 and not (S_14 = 1 and S_9 = 1 and not (S_2 = 1) or S_12 = 1); otherwise 0
   inputs: MYB3R1/4 (activates), E2Fa (activates), CYCD3;1 (activates), KRP1 (inhibits), RBR (inhibits), SCF (inhibits)
   SCF (when KRP1 is inactve and CYCD3;1 is active) inhibits E2Fc. MYB3R1/4 activates E2Fc. E2Fa binds to and activates E2Fc. RBR inhibits E2Fc.
- E2Fe: level 1 if S_9 = 1 and S_8 = 1 and S_2 = 1 and not (S_6 = 1) and not (S_12 = 1) and not (S_4 = 1) or S_9 = 1 and S_12 = 1 and not (S_8 = 1) and not (S_6 = 1) and not (S_2 = 1) and not (S_4 = 1) or S_8 = 1 and S_12 = 1 and not (S_9 = 1) and not (S_6 = 1) and not (S_2 = 1) and not (S_4 = 1) or S_9 = 1 and S_8 = 1 and S_2 = 1 and S_12 = 1 and not (S_6 = 1) and not (S_4 = 1) or S_8 = 1 and (not (S_12 = 1) or not (S_2 = 1) and S_9 = 1) or S_12 = 1 and not (S_8 = 1) and not (S_9 = 1) and not (S_6 = 1) and not (S_2 = 1) and not (S_4 = 1) or S_8 = 1 and S_6 = 1 and S_2 = 1 and not (S_9 = 1) and not (S_12 = 1) and not (S_4 = 1) or S_8 = 1 and not (S_9 = 1) and not (S_6 = 1) and not (S_2 = 1) and not (S_12 = 1) and not (S_4 = 1) or S_8 = 1 and S_2 = 1 and not (S_9 = 1) and not (S_6 = 1) and not (S_12 = 1) and not (S_4 = 1) or S_2 = 1 and not (S_8 = 1) and not (S_9 = 1) and not (S_6 = 1) and not (S_12 = 1) and not (S_4 = 1) or S_9 = 1 and S_2 = 1 and S_12 = 1 and not (S_8 = 1) and not (S_6 = 1) and not (S_4 = 1) or S_8 = 1 and S_2 = 1 and S_12 = 1 and not (S_9 = 1) and not (S_6 = 1) and not (S_4 = 1) or S_9 = 1 and S_2 = 1 and not (S_8 = 1) and not (S_6 = 1) and not (S_12 = 1) and not (S_4 = 1) or S_9 = 1 and not (S_8 = 1) and not (S_6 = 1) and not (S_2 = 1) and not (S_12 = 1) and not (S_4 = 1) or S_12 = 1 and S_2 = 1 and not (S_8 = 1) and not (S_9 = 1) and not (S_6 = 1) and not (S_4 = 1) or S_9 = 1 and S_8 = 1 and S_12 = 1 and not (S_6 = 1) and not (S_2 = 1) and not (S_4 = 1) or S_4 = 1 or not (S_8 = 1 or S_9 = 1 or S_6 = 1 or S_2 = 1 or S_12 = 1 or S_4 = 1); otherwise 0
   inputs: E2Fb (dual effect), CYCD3;1 (dual effect), E2Fc (dual effect), KRP1 (dual effect), RBR (dual effect), MYB77 (dual effect)
   E2Fb activates E2Fe. CYCD3;1 activates E2Fe when KRP1 is inactive. MYB77 activates E2Fe. E2Fc inhibits E2Fc.
- E2Fb: level 1 if S_13 = 1 and not (S_12 = 1); otherwise 0
   inputs: E2Fa (activates), RBR (inhibits)
   RBR inhibits E2Fb. E2Fa activates E2Fb.
- CYCD3;1: level 1 if not (S_14 = 1); otherwise 0
   inputs: SCF (inhibits)
   SCF inhibits CYCD3;1.
- CDKB1;1: level 1 if S_1 = 1 or S_8 = 1 and (S_9 = 1 and not (S_2 = 1) or not (S_12 = 1)) and not (S_6 = 1) or S_4 = 1; otherwise 0
   inputs: MYB3R1/4 (activates), E2Fb (activates), CYCD3;1 (activates), E2Fc (inhibits), KRP1 (inhibits), RBR (inhibits), MYB77 (activates)
   MYB77 activates CDKB1;1. E2Fb activates CDKB1;1 when KRP1 is inactive and CYCD3;1 is active or when RBR is inactive. MYB3R1/4 activates CDKB1;1. E2Fc inhibits CDKB1;1.
- APC/C: level 1 if S_13 = 1 and not (S_12 = 1 or S_7 = 1) or S_1 = 1 and not (S_7 = 1) or S_4 = 1 and not (S_7 = 1); otherwise 0
   inputs: E2Fa (activates), MYB3R1/4 (activates), E2Fe (inhibits), RBR (inhibits), MYB77 (activates)
   E2Fa activates APC/C. E2Fe inhibits APC/C. MYB3R1/4 activates APC/C. MYB77 activates APC/C. RBR inhibits APC/C.
- RBR: level 1 if S_1 = 1 and (S_2 = 1 or not (S_9 = 1)) or S_13 = 1 and (S_2 = 1 or not (S_9 = 1)) and not (S_12 = 1 and (S_2 = 1 or not (S_9 = 1))); otherwise 0
   inputs: MYB3R1/4 (activates), E2Fa (activates), CYCD3;1 (inhibits), KRP1 (activates), RBR (inhibits)
   E2Fa (when KRP1 is active and CYCD3;1 is inactive) activates RBR. MYB3R1/4 (when KRP1 is active and CYCD3;1 is inactive) activates RBR. RBR (when KRP1 is active and CYCD3;1 is inactive) inhibits RBR.
- E2Fa: level 1 if S_10 = 1 and not (S_13 = 1) and not (S_6 = 1) and not (S_5 = 1) or S_13 = 1 and not (S_10 = 1 and S_5 = 1) or S_5 = 1 and not (S_13 = 1) and not (S_6 = 1) and not (S_10 = 1) or not (S_13 = 1 or S_6 = 1 or S_10 = 1 or S_5 = 1); otherwise 0
   inputs: E2Fa (dual effect), E2Fc (inhibits), CDKB1;1 (dual effect), CYCA2;3 (dual effect)
   E2Fc inhibits E2Fa. E2Fa activates E2Fa. CDK1;1 in conjunction with CYCA2;3 inhibits E2Fa. CDKB1;1 and CYCA2;3 are listed as positive regulators when the other three nodes are inactive in order to match the Boolean logic E2Fa = (E2Fa ∨ ¬E2Fc) ∧ ¬(CDKB1; 1 ∧ CYCA2; 3). These interactions are added in order to match the behavior in the original equation.
- SCF: level 1 if S_1 = 1 and not (S_11 = 1) or S_8 = 1 and (S_9 = 1 and not (S_2 = 1) or not (S_12 = 1)) and not (S_11 = 1); otherwise 0
   inputs: MYB3R1/4 (activates), E2Fb (activates), CYCD3;1 (activates), APC/C (inhibits), KRP1 (inhibits), RBR (inhibits)
   E2Fb activates SCF when CYCD3;1 is active and RBR is inactive or when RBR is inactive. MYB3R1/4 activates SCF. APC/C inhibits SCF.